# MURF1 mutation
KEGG variant 84676v1, Homo sapiens
Type: Loss of function
Gene: TRIM63  E3 ubiquitin-protein ligase TRIM63

Variations
  mutations; OmimVar: 606131

Networks
  Cytoskeleton in muscle cells (nt06539)

Diseases
  Hypertrophic cardiomyopathy (H00292)

References
  Olive M et al. New cardiac and skeletal protein aggregate myopathy associated with combined MuRF1 and MuRF3 mutations. Hum Mol Genet 24:3638-50 (2015) doi:10.1093/hmg/ddv108
